Organism: Shewanella putrefaciens (strain CN-32 / ATCC BAA-453)

Sub-pathway: D-alanine from L-alanine
Step 1 of 1: Alanine racemase, gene alr (Sputcn32_0759), UniProt A4Y3F6, EC 5.1.1.1
  L-alanine = D-alanine [RHEA:20249]
  Cofactors: pyridoxal 5'-phosphate
  Evidence for the pathway: by sequence model

Pathway: D-alanine biosynthesis (amino-acid biosynthesis) in Shewanella putrefaciens (strain CN-32 / ATCC BAA-453).
